CMC2 (SGD:S000007488)
GO-CAM causal activity model. Organism: Saccharomyces cerevisiae S288C.

Annotated activities:
- CMC2 has no recorded molecular function [no data found: GO_REF:0000015]
- CMC2 acts in mitochondrial respiratory chain complex assembly [mutant phenotype: PMID 19703468]
Other statements:
- CMC2 (located in cytoplasm) [high throughput direct assay: PMID 14562095]
- CMC2 (located in mitochondrial intermembrane space) [direct assay: PMID 19703468]
- CMC2 (located in mitochondrion) [high throughput direct assay: PMID 24769239]
- CMC2 (located in nucleus) [high throughput direct assay: PMID 14562095]